A drug

[Properties]
- Formula: C22H40NO. Br
- Exact mass: 413.2293
- Mol weight: 414.46

[Efficacy]
- Anti-infective (dental)

This drug is Domiphen bromide (JAN/USAN/INN).
KEGG drug D01588
Also called: Oradol (TN)

[Classification]
- Anatomical Therapeutic Chemical (ATC) classification > A ALIMENTARY TRACT AND METABOLISM > A01 STOMATOLOGICAL PREPARATIONS > A01A STOMATOLOGICAL PREPARATIONS > A01AB Antiinfectives and antiseptics for local oral treatment > A01AB06 Domiphen
- Therapeutic category of drugs in Japan > 2  Agents affecting individual organs > 23  Digestive organ agents > 239  Miscellaneous > 2399  Others
- Risk category of Japanese OTC drugs > Third-class OTC drugs > Inorganic and organic chemicals > Domiphen bromide
- Antimicrobials > Antibacterials > Bactericidal action > Quaternary ammonium compound

[Comment]
- Cationic surfactant
- Therapeutic category: 2399
- ATC code: A01AB06
- Product: D01588<JP>

[Cross-references]
- CAS: 538-71-6
- PubChem: 7848651
- LigandBox: D01588
- NIKKAJI: J244.241H
